Regulon: MurR regulon
Organism: Escherichia coli str. K-12 substr. MG1655
Source: RegPrecise 3
Regulator type: Transcription factor
Regulation mode: repressor (activator)
Size: 4 genes in 2 operons
Method: comparative genomics reconstruction; positions are relative to the first gene's start codon
Biological process: N-acetylmuramate utilization
Effector: N-acetylmuramate-6-phosphate
Regulator family: RpiR
Regulator locus tag: b2427
Regulog: MurR - Enterobacteriales

Regulated operons:
- murQ-murP-yfeW. Site: GGGATATATGATTCC at -59 (score 5.3). Genes: murQ (b2428): N-acetylmuramic acid 6-phosphate etherase (EC 4.2.-.-); murP (b2429): N-acetylmuramic acid transport PTS system; yfeW (b2430): putative periplasmic esterase.
- murR. Site: GGAATCATATATCCC at -119 (score 5.3). Genes: murR (b2427): Transcriptional regulator, RpiR family.
